# HTRA4
Organism: Homo sapiens
Identifier: P83105
Protein name: Serine protease HTRA4

Regulation collected from pathway and interaction resources:
1. AR (Androgen receptor) regulates transcription of HTRA4 [HTRIdb; PMID 20610535]
2. FOXP3 (Forkhead box protein P3) regulates transcription of HTRA4 [HTRIdb; PMID 20554955]
3. Binding partners, no direction known: HTRA4 [HINT, IntAct; PMID 25002585, 31036715, 31470122]; XIAP [HINT, InnateDB, IntAct; PMID 15201285, 31036715, 31470122]

Intercellular roles and location: ecm, ecm regulator, secreted